Organism: Bos taurus
Type: enzyme
Specific function: The muscarinic acetylcholine receptor mediates various cellular responses, including inhibition of adenylate cyclase, breakdown of phosphoinositides and modulation of potassium channels through the action of G proteins. Primary transducing effect is inhibition of adenylate cyclase. May couple to multiple functional responses in cell lines.

## Associated metabolites
Adenosine monophosphate; Potassium

Protein: Muscarinic acetylcholine receptor M4 (gene CHRM4, UniProt P41986, BMDBP01825)